Organism: Bos taurus
Type: enzyme
General function: Involved in electron carrier activity

Associated metabolites
Heme

Protein: Cytochrome P450, family 27, subfamily B, polypeptide 1 (gene CYP27B1, UniProt Q0V8D1, BMDBP01484)